Automatic matches of the figure's words to Homo sapiens gene names (unchecked): IFNAR1, IFNAR2, TYK2, TLR3, STAT1, STAT3, IRF9, STAT2, IRF3, IRF7, STAT6, OAS2, ISG15, OAS1

Caption: Schematic diagram of mechanisms for human cervical epithelial cells (HCEs)-mediated HIV suppression in macrophage. Through the activation of toll-like receptors (TLRs) signaling pathway regulated by interferons (IFN) regulatory factors (IRFs), particularly IRF3 and IRF7, Poly I:C induces IFN-β and IFN-λs in HCEs, resulting in the activation of JAK/STAT pathway and the induction of IFN-stimulated genes (IFN-stimulated gene [ISG]15, ISG56, MxA, MxB, OAS-1, OAS-2, and GBP5). These cellular factors have the ability to restrict HIV replication at multiple steps. In addition, Poly I:C stimulation of HCEs also induces CC chemokines (RANTES, MIP-1α, MIP-1β), the ligands for HIV entry co-receptor CCR5.
Paper: Human Cervical Epithelial Cells Release Antiviral Factors and Inhibit HIV Replication in Macrophages. Xi-Qiu Xu, et al. J Innate Immun. 2018 Dec;11(1):29-40. PMC6338329, F7
Pathway figure: Mechanisms for human cervical epithelial cells (HCEs)-mediated HIV suppression in macrophage
